N-2-(4-bromophenyl) ethyl caffeamide
Homo sapiens, Comparative Toxicogenomics Database, MeSH C549043

N-2-(4-bromophenyl) ethyl caffeamide results in decreased activity of protein:
- TNF (PMID 20093109)

Interactions in context:
- N-2-(4-bromophenyl) ethyl caffeamide inhibits the reaction [Lipopolysaccharides results in increased expression of MMP9 protein] (PMID 20093109)
- N-2-(4-bromophenyl) ethyl caffeamide inhibits the reaction [RELA protein binds to MMP9 promoter] (PMID 20093109)
- N-2-(4-bromophenyl) ethyl caffeamide inhibits the reaction [Tetradecanoylphorbol Acetate results in increased expression of MMP9 protein] (PMID 20093109)
- N-2-(4-bromophenyl) ethyl caffeamide inhibits the reaction [TNF protein results in increased expression of MMP9 mRNA] (PMID 20093109)
- N-2-(4-bromophenyl) ethyl caffeamide inhibits the reaction [TNF protein results in increased expression of MMP9 protein] (PMID 20093109)
